Complex: AMPK complex, alpha2-beta1-gamma2 variant
Organism: Homo sapiens
Complex Portal accession: CPX-5844
Also called: AMPK complex; AMP-activated protein kinase complex
Assembly: Heterotrimer

Energy sensor serine/threonine kinase that plays a key role in regulating cellular energy metabolism. Energy stress manifests as a drop in the ratio of adenosine triphosphate (ATP) to AMP/ADP, which activates AMPK's kinase activity, allowing it to upregulate ATP-generating catabolic pathways and to reduce energy-consuming catabolic pathways and cellular programs: inhibits protein, carbohydrate and lipid biosynthesis, as well as cell growth and proliferation. AMPK acts via direct phosphorylation of metabolic enzymes, and by longer-term effects via phosphorylation of transcription regulators.

Properties: Heterotrimer consisting of a catalytic alpha-subunit (PRKAA1 or PRKAA2), a scaffolding beta-subunit (PRKAB1 or PRKAB2) and a regulatory gamma-subunit (PRKAG1, PRKAG2 or PRKAG3) subunits. The beta scaffolding subunit mediates AMPK assembly by bridging alpha and gamma subunits. Alterations in AMP/ATP ratio are sensed by the gamma subunit through four cystathionine beta-synthase (CBS) motifs forming three AMP binding sites, two of which are exchangeable with ATP. The alpha catalytic subunit contains an N-terminal Ser/Thr kinase domain (KD), a putative autoinhibitory domain (AID) and a C-terminal region required for beta subunit binding. AMPK is activated (approximately 1000-fold) via phosphorylation of a conserved threonine in the activation loop of the KD by upstream protein kinases. Binding of AMP to the non-catalytic gamma subunit results in allosteric activation, inducing phosphorylation on Thr-172 of the alpha subunit.

Gene Ontology: AMP-activated protein kinase activity (GO:0004679); ATP binding (GO:0005524); nucleotide-activated protein kinase complex (GO:0031588); AMP binding (GO:0016208)

Components:
1. PRKAA2 (5'-AMP-activated protein kinase catalytic subunit alpha-2, UniProt P54646), 1 copy
2. PRKAG2 (5'-AMP-activated protein kinase subunit gamma-2, UniProt Q9UGJ0), 1 copy
3. PRKAB1 (5'-AMP-activated protein kinase subunit beta-1, UniProt Q9Y478), 1 copy

EC: 2.7.11.1
Rhea reactions: RHEA:46608
Reactome: R-HSA-6805467, R-HSA-380961
ChEMBL targets: CHEMBL3885504
hu.MAP: huMAP3_01652.1
Evidence: biological system reconstruction evidence based on paralogy evidence used in manual assertion (ECO:0005546)
References: PMID 25412657, PMID 30423971